Curated chemical-gene interactions, Comparative Toxicogenomics Database
Organism: Rattus norvegicus

Interactions in context:
- the compound inhibits the reaction [Nitroglycerin results in increased expression of CALCA protein] (PMID 36924863)
- the compound inhibits the reaction [Nitroglycerin results in increased expression of FOS mRNA] (PMID 36924863)
- the compound inhibits the reaction [Nitroglycerin results in increased expression of IL1B protein] (PMID 36924863)
- the compound inhibits the reaction [Nitroglycerin results in increased expression of and results in increased phosphorylation of RELA protein] (PMID 36924863)
- the compound inhibits the reaction [Nitroglycerin results in increased expression of RELA mRNA] (PMID 36924863)

Effects on cell and tissue processes:
- the compound inhibits the reaction [[Nitroglycerin affects serotonin metabolic process] which results in decreased abundance of Serotonin], in Serum (PMID 36924863)

Compound: yufengningxin (MeSH C511199)
